# lytR regulon

Organism: Bacillus subtilis subsp. subtilis str. 168
Source: Abasy Atlas

Repressed targets (1):
- lytR (BSU35650), transcriptional regulator LytR: weak evidence

Regulator gene: BSU35650, teichoic acid-peptidoglycan tethering enzyme (LCP component) with transcription regulator domain of major autolysin expression
